Reaction: D-Xylulose <-> D-Lyxose (SABIO-RK)

Arthrobacter sp.: xylose isomerase (EC 5.3.1.5).
  - D-Lyxose => D-Xylulose; rate law Michaelis-Menten; pH 8, 30 °C; kcat/Km(D-Lyxose) 0.6667 M^-1 s^-1, Vmax 1.433e-06 mol s^-1 g^-1, concentration(Mg2+) 0.03 M, Km(D-Lyxose) 0.086 M, kcat 0.06167 s^-1
Cohnella laeviribosi: D-lyxose ketol-isomerase (EC 5.3.1.15), A3E7Z6. Source: Characterization of a novel D-lyxose isomerase from Cohnella laevoribosii RI-39 sp. nov (PMID 17189362).
  - D-Lyxose => D-Xylulose; cofactor Mn2+; rate law Michaelis-Menten; recombinant; pH 6.5, 70 °C; kcat/Km(D-Lyxose) 8.49e+04 ± 5800 M^-1 s^-1, concentration(Mn2+) 0.001 M, Km(D-Lyxose) 0.0224 ± 0.0015 M, concentration(D-Lyxose) 0 to 0.02 M, Vmax 0.09058 mol s^-1 g^-1, kcat 1902 s^-1